MNXR201615: reaction in the MetaNetX namespace

Reaction: a thymidine in DNA + ADP-beta-D-ribose = an N-(ADP-alpha-D-ribosyl)-thymidine in DNA + H2O
Not balanced or not checked.
Compounds:
- a thymidine in DNA (MNXM1090674; rheaG:13556)
- ADP-beta-D-ribose (MNXM1104545; chebi:191409), C15H23N5O14P2, charge 0, SMILES NC1=C2N=CN([C@@H]3O[C@H](COP(=O)(O)OP(=O)(O)OC[C@H]4O[C@@H](O)[C@H](O)[C@@H]4O)[C@@H](O)[C@H]3O)C2=NC=N1
- an N-(ADP-alpha-D-ribosyl)-thymidine in DNA (MNXM1563370; rheaG:18051)
- H2O (WATER; mnx:WATER), H2O, charge 0, SMILES [H]O[H]

The same reaction in each source database:
- Rhea 71655: an N-(ADP-alpha-D-ribosyl)-thymidine in DNA + H2O = a thymidine in DNA + ADP-D-ribose
